Regulator: ITGB7
Type: protein
Organism: Homo sapiens
Identifier: P26010
Protein name: Integrin beta-7

Targets:
1. ITGB7 up-regulates the activity of PTK2 (indirect). PMID 15688067
2. ITGB7 is a component of A4/b7 integrin (complex). PMID 16988024
3. ITGB7 is a component of AE/b7 integrin (complex). PMID 16988024